Lactulose (cpd04349) in ModelSEED biochemistry

formula C12H22O11, charge 0, mass 342.0; SMILES OC[C@H]1O[C@@H](O[C@@H]2[C@@H](CO)O[C@@](O)(CO)[C@H]2O)[C@H](O)[C@@H](O)[C@H]1O; InChIKey JCQLYHFGKNRPGE-WJONTELPSA-N

Synonyms: 4-O-beta-D-galactopyranosyl-beta--D-fructofuranose; CEPHULAC (TN); beta-D-Gal-(1->4)-D-Fruf

KEGG C07064, G03573; MetaCyc CPD-3561

Formed in:
- H+ [outside] + Lactulose [outside] <=> H+ [inside] + Lactulose [inside] (rxn05698)
- H2O [inside] + ATP [inside] + Lactulose [outside] => ADP [inside] + Phosphate [inside] + H+ [inside] + Lactulose [inside] (rxn18554, EC 3.6.3.18)
- Lactulose [outside] <=> Lactulose [inside] (rxn29407)
Consumed in:
- H2O + Lactulose => D-Fructose + beta D-Galactose (rxn44900)